Menaquinone biosynthesis in Bacillus mycoides (strain KBAB4) (Bacillus weihenstephanensis)

Class: Quinol/quinone metabolism

Member: 2-succinyl-5-enolpyruvyl-6-hydroxy-3-cyclohexene-1-carboxylate synthase, gene menD (BcerKBAB4_4697), UniProt A9VM77, EC 2.2.1.9
  isochorismate + 2-oxoglutarate + H(+) = 5-enolpyruvoyl-6-hydroxy-2-succinyl-cyclohex-3-ene-1-carboxylate + CO2 [RHEA:25593]
  Cofactors: Mg(2+), Mn(2+), thiamine diphosphate
  Evidence for the pathway: by sequence model
Member: 2-succinylbenzoate--CoA ligase, gene menE (BcerKBAB4_4694), UniProt A9VM74, EC 6.2.1.26
  2-succinylbenzoate + ATP + CoA = 2-succinylbenzoyl-CoA + AMP + diphosphate [RHEA:17009]
  Evidence for the pathway: by sequence model

Sub-pathway: menaquinol from 1,4-dihydroxy-2-naphthoate
Step 2 of 2: Demethylmenaquinone methyltransferase, gene menG (BcerKBAB4_1437), UniProt A9VMC2, EC 2.1.1.163
  a 2-demethylmenaquinol + S-adenosyl-L-methionine = a menaquinol + S-adenosyl-L-homocysteine + H(+) [RHEA:42640]
  Evidence for the pathway: by sequence model
